Pathway figure: Met-induced attenuation of OA via the inhibition of osteoclast formation
Paper: Metformin attenuates osteoclast-mediated abnormal subchondral bone remodeling and alleviates osteoarthritis via AMPK/NF-κB/ERK signaling pathway. Haohui Guo, et al. PLoS One. 2021;16(12):e0261127. PMC8675877, F9

Caption: RANKL binds to RANK and recruits TRAF6 to activate NF-κB and MAPK pathways. The signal is then transmitted to NFATc1 and c-Fos. Sequentially the stimulated NFATc1 translocates into nucleus and initiates the expression of marker genes related to osteoclastogenesis and resorption, including RANK, TRAP, CTSK, CTR, MMP-9, and DC-STAMP. While Met can block the above activities by inhibiting the phosphorylation of AMPK.
